Curated chemical-gene interactions, Comparative Toxicogenomics Database
Organism: Rattus norvegicus

Interactions in context:
- IL6 protein affects the transport of the compound (PMID 18317297)
- [IL6 protein co-treated with TNF protein] results in decreased transport of the compound (PMID 15632045)
- IL6 protein results in decreased transport of the compound (PMID 15632045)
- TNF protein affects the transport of the compound (PMID 18317297)

Compound: technetium Tc 99m mebrofenin (MeSH C034837)
